One subsystem of Casini2022 - genome scale metabolic model (iMTD22IC) of Methanothermobacter thermautotrophicus Delta H (BioModels MODEL2211290001), a genome-scale metabolic model of Methanothermobacter thermautotrophicus str. Delta H: 4 reactions and 1 gene.

reaction | equation | compartment | EC | gene rule | PMID
Ftsa: coenzyme F390-A synthetase | ATP + oxidized coenzyme F420 (8-hydroxy-5-deazaflavin) => Diphosphate + coenzyme F390-A (adenosine) | cytosol | 2.7.7.- | ISG35_07300 | -
coenzyme F390-A hydrolase | H2O + coenzyme F390-A (adenosine) <=> AMP + 2 Intracellular proton, H+_c + oxidized coenzyme F420 (8-hydroxy-5-deazaflavin) | cytosol | - | - | -
Ftsa: coenzyme F390-G synthetase | Guanosine 5'-triphosphate + oxidized coenzyme F420 (8-hydroxy-5-deazaflavin) => Diphosphate + coenzyme F390-G (guanosine) | cytosol | 2.7.7.- | ISG35_07300 | -
coenzyme F390-G hydrolase | H2O + coenzyme F390-G (guanosine) <=> Guanosine 5'-monophosphate + 2 Intracellular proton, H+_c + oxidized coenzyme F420 (8-hydroxy-5-deazaflavin) | cytosol | - | - | -

Subsystem: F390